Pathway figure: Different steps of autophagy
Paper: Modulatory Effects of Autophagy on APP Processing as a Potential Treatment Target for Alzheimer’s Disease. Md. Ataur Rahman, et al. Biomedicines. 2021 Jan;9(1):5. PMC7824196, Figure 1
Possible Homo sapiens genes, matched automatically to the figure's text: ATG12, ATG5, ATG7, ATG3, MTOR, SNAR-E, NBR1, ATG101, ATG13, ULK1

Caption: Schematic diagram of different steps of autophagy. Autophagy is initiated by inactivation of the mTOR pathway and induction of numerous autophagy-related proteins. Pre-autophagosome synthesis involves the coupling of LC3 with ULK1 and Vps34 proteins. Importantly, AMPK-mTOR signaling are involved to initiate pre-autophagosome or phagosphore formation. Sometimes, mTOR independent pathways are associated to initiate phagosphore formation. Subsequently, the pre-autophagosome forms the double membrane vesicle that sequesters cytoplasmic contents and forms the mature autophagosome. Finally, the mature autophagosomes fuse with the lysosomes wherein the contents are degraded and recycled back into the cytoplasm which may further be used as nutrients.
